Receptor: Gjc3
Organism: Mus musculus
Protein name: Gap junction gamma-3 protein

Ligands in cell-cell communication lists:
- Gjc3 (Gap junction gamma-3 protein): listed by Baccin 2020, NeuronChatDB; Gap-junction-protein; membrane ligand; curators' verdict: correct; PMID 12126230
- Calcium: listed by MEBOCOST; metabolite channel